Compound: Sulfentrazone
KEGG compound C11125
Also called: F6285

[Properties]
Formula: C11H10Cl2F2N4O3S
Exact mass: 385.9819
Mol weight: 387.19

[Cross-references]
CAS: 122836-35-5
PubChem: 13307
ChEBI: 9339
J-GLOBAL: J712.371J
